PKM (Homo sapiens): relations recorded in KEGG
The pairs below are inferred automatically from reactions and complexes. Any citations are for those, not for the pair itself.

PKM catalyses a step that follows the step catalysed by AACS; AARS2; AK3 [PMID 1854723]; CARNS1; CARS2; DARS1; FARSA; GARS1; HARS2; IARS1; IARS2; KARS1; KYAT3; LARS2; MARS1; NARS1; NPL; NUDT12; PARS2; RARS1; RARS2; SARS1; SARS2; TARS2; VARS1.
PKM catalyses a step that follows the step catalysed by WARS2; YARS2.
PKM catalyses a step that precedes the step catalysed by CARNS1; NANS [PMID 8967971, 10585400, 10749855].